Trans-cinnamate biosynthesis in Agaricus bisporus (White button mushroom)

Class: Phenylpropanoid metabolism

Sub-pathway: trans-cinnamate from L-phenylalanine
Step 1 of 1: Phenylalanine ammonia-lyase, gene palA, UniProt Q92195, EC 4.3.1.24
  L-phenylalanine = (E)-cinnamate + NH4(+) [RHEA:21384]
  Location: Cytoplasm
  Evidence for the pathway: curator inference
